Organism: Oceanospirillum sp. MED92
Source: RegPrecise 3
Regulator type: Transcription factor
Regulation mode: repressor
Size: 3 genes in 1 operons
Method: comparative genomics reconstruction; positions are relative to the first gene's start codon

Regulated operons:
Operon nrdA-nrdB-yfaE
  Sites: TCACTATATTTAGTGT at -190 (score 4.9); GTACTACATATAGTGT at -159 (score 4.9)
  nrdA (MED92_15538): Ribonucleotide reductase of class Ia (aerobic), alpha subunit (EC 1.17.4.1)
  nrdB (MED92_15533): Ribonucleotide reductase of class Ia (aerobic), beta subunit (EC 1.17.4.1)
  yfaE (MED92_15528): Ferredoxin

Regulon: NrdR regulon
Biological process: Deoxyribonucleotide biosynthesis
Effector: Deoxyribonucleotides
Regulator family: NrdR
Regulator locus tag: MED92_17878
Regulog: NrdR - Oceanospirillales/Alteromonadales
